Organism: Homo sapiens
Source: UniProt tissue, tissue

Members (7):
- ADGRL4, COL11A1, CTAGE1, IMPDH1, IMPDH2, MIER1, POSTN

Category: Tumor